Trehalose biosynthesis in Enterobacter sp. (strain 638)

Class: Glycan biosynthesis

Member: Trehalose-6-phosphate synthase, gene otsA (Ent638_2472), UniProt A4WBR1, EC 2.4.1.15
  D-glucose 6-phosphate + UDP-alpha-D-glucose = alpha,alpha-trehalose 6-phosphate + UDP + H(+) [RHEA:18889]
  Evidence for the pathway: by similarity
